NCBP1: innate immunity interactions
Curated in InnateDB. Organism: Homo sapiens.

BMI1 interacts with NCBP1 (physical association). coimmunoprecipitation, epithelial cell, prostate gland, PMID 24457600; affinity chromatography technology, PMID 24457600
Complex of 3 interactors (physical association). anti bait coimmunoprecipitation, epithelial cell, cervical cancer cell line, PMID 19417104
SUZ12 interacts with NCBP1 (physical association). anti bait coimmunoprecipitation, epithelial cell, prostate gland, PMID 24457600; affinity chromatography technology, PMID 24457600